Reaction: 2-hydroxy-2-methylbutanenitrile (MNXM726886) + an oxidized flavin (MNXM729100) + 2 H2O (WATER) = a reduced flavin (MNXM728238) + (1E,2S)-2-methylbutanal oxime (MNXM730034) + O2 (MNXM735438)
Not balanced or not checked.
Compounds:
- 2-hydroxy-2-methylbutanenitrile (MNXM726886; chebi:60954), C5H9NO, charge 0, SMILES CCC(C)(O)C#N
- an oxidized flavin (MNXM729100; chebi:60531), C12H8N4O2*, charge -1, SMILES [*]N1C2=CC(C)=C(C)C=C2N=C2C(=O)[N-]C(=O)N=C21
- H2O (WATER; mnx:WATER), H2O, charge 0, SMILES [H]O[H]
- a reduced flavin (MNXM728238; chebi:62787), C12H11N4O2*, charge 0, SMILES [*]N1C2=CC(C)=C(C)C=C2NC2=C1NC(=O)NC2=O
- (1E,2S)-2-methylbutanal oxime (MNXM730034; chebi:134628), C5H11NO, charge 0, SMILES CC[C@H](C)/C=N/O
- O2 (MNXM735438; chebi:15379), O2, charge 0, SMILES O=O

The same reaction in each source database:
- MetaCyc: (1E,2S)-2-methylbutanal oxime + a reduced [NADPH-hemoprotein reductase] + dioxygen => 2-hydroxy-2-methylbutanenitrile + an oxidized [NADPH-hemoprotein reductase] + 2 H2O

Names: (E)-2-methylbutanal oxime monooxygenase
EC numbers: 1.14.14.41 ((E)-2-methylbutanal oxime monooxygenase)
Source identifiers: MetaCyc RXN-14132
MetaNetX MNXR118536
